Organism: Xanthomonas oryzae pv. oryzae (strain MAFF 311018)

Sub-pathway: UMP from uracil
Step 1 of 1: Uracil phosphoribosyltransferase, gene upp (XOO2365), UniProt Q2P2V7, EC 2.4.2.9
  UMP + diphosphate = 5-phospho-alpha-D-ribose 1-diphosphate + uracil [RHEA:13017]
  Cofactors: Mg(2+)
  Regulation: Allosterically activated by GTP.
  Function: Catalyzes the conversion of uracil and 5-phospho-alpha-D-ribose 1-diphosphate (PRPP) to UMP and diphosphate.
  Evidence for the pathway: by sequence model

Pathway: UMP biosynthesis via salvage pathway (pyrimidine metabolism) in Xanthomonas oryzae pv. oryzae (strain MAFF 311018).
